RHEA:33787: 3'-ketolactose + H2O = 3-keto-beta-D-galactose + beta-D-glucose

Left side:
- 3'-ketolactose: CHEBI:27571; formula C12H20O11, charge 0; SMILES O=C1[C@@H](O)[C@H](O[C@H]2[C@H](O)[C@@H](O)[C@H](O)O[C@@H]2CO)O[C@H](CO)[C@@H]1O
- H2O [water]: CHEBI:15377; formula H2O, charge 0; SMILES O
Right side:
- 3-keto-beta-D-galactose [3-keto-β-D-galactose]: CHEBI:27453; formula C6H10O6, charge 0; SMILES O=C1[C@@H](O)[C@H](O)O[C@H](CO)[C@@H]1O
- beta-D-glucose [β-D-glucose]: CHEBI:15903; formula C6H12O6, charge 0; SMILES OC[C@H]1O[C@@H](O)[C@H](O)[C@@H](O)[C@@H]1O
Reaction SMILES (left to right): O=C1[C@@H](O)[C@H](O[C@H]2[C@H](O)[C@@H](O)[C@H](O)O[C@@H]2CO)O[C@H](CO)[C@@H]1O.[H]O[H]>>O=C1[C@@H](O)[C@H](O)O[C@H](CO)[C@@H]1O.OC[C@H]1O[C@@H](O)[C@H](O)[C@@H](O)[C@@H]1O
Status: approved, chemically balanced.
Cross-references: MetaCyc KETOLACTOSE-RXN
